MNXR156119: Delta-3(Z)-Delta-2(E)-enoyl-CoA isomerase (12:2(3Z,6Z))

Reaction: (2E,6Z)-dodecadienoyl-CoA = (3Z,6Z)-dodecadienoyl-CoA
Not balanced or not checked.
Compounds:
- (2E,6Z)-dodecadienoyl-CoA (MNXM1092813; biggM:dd26coa)
- (3Z,6Z)-dodecadienoyl-CoA (MNXM1092815; biggM:dd36coa)

The same reaction in each source database:
- BiGG ECOAI122_3Z6Z_m (Delta-3(Z)-Delta-2(E)-enoyl-CoA isomerase (12:2(3Z,6Z))): (2E,6Z)-dodecadienoyl-CoA = (3Z,6Z)-dodecadienoyl-CoA
- BiGG ECOAI122_3Z6Z_x (Delta-3(Z)-Delta-2(E)-enoyl-CoA isomerase (12:2(3Z,6Z))): (2E,6Z)-dodecadienoyl-CoA = (3Z,6Z)-dodecadienoyl-CoA
